Reaction: 1,2-Diacyl-sn-glycerol(16:1(9Z)/16:0) + Phosphatidylcholine(20:5(5Z,8Z,11Z,14Z,17Z)/16:0) = 1-20:5(5Z,8Z,11Z,14Z,17Z)-2-lysophosphatidylcholine + Triacylglycerol (16:1(9Z)/16:0/16:0)
Not balanced or not checked.

The same reaction in each source database:
- BiGG: 1-20:5(5Z,8Z,11Z,14Z,17Z)-2-lysophosphatidylcholine + Triacylglycerol (16:1(9Z)/16:0/16:0) = 1,2-Diacyl-sn-glycerol(16:1(9Z)/16:0) + Phosphatidylcholine(20:5(5Z,8Z,11Z,14Z,17Z)/16:0)

Names: Phospholipid: diacylglycerol acyltransferase (16:1(9Z)/16:0/16:0)

Source identifiers: BiGG PLDAGAT_HDE_PALM_PALM_PC_6_c
MetaNetX MNXR161505
